Hyperplasia, Mammary gland leads to Increased, Adenomas/carcinomas (mammary)
Key event relationship 1116, AOP-Wiki
Upstream event: Hyperplasia, Mammary gland
Downstream event: Increased, Adenomas/carcinomas (mammary)

Part of:
- GnRH pulse disruption leading to mammary adenomas and carcinomas in the SD rat. (AOP 168)